Pathway figure: JNK/p38 non-Smad pathway
Paper: Non-Smad pathways in TGF-β signaling. Ying E Zhang. Cell Res. ;19(1):128-139. PMC2635127, Figure 2
Automatic matches of the figure's words to Homo sapiens gene names (unchecked): TRAF6, TAB2, SMAD3, SMAD4

Caption: The JNK/p38 non-Smad pathway. TGF-β receptors interact with TRAF6 and induce the formation of K63-linked poly-ubiquitin chains on TRAF6. Poly-ubiquitinated TRAF6 recruits TAK1 to activate JNK/p38. Activated JNK/p38 act in conjunction with Smads to regulate apoptosis and EMT by controlling the activities of downstream transcription factors. JNK can also regulate R-Smad activity directly by phosphorylation.
